Sulfamates (cpd28201) in ModelSEED biochemistry

formula CH3NO3RS, charge -1; SMILES *CNS(=O)(=O)[O-]

MetaCyc Sulfamates

Formed in:
- 3-phosphoadenylylsulfate + All-Amines <=> Adenosine 3-5-bisphosphate + Sulfamates (rxn19197, EC 2.8.2.3)
- 3-phosphoadenylylsulfate + Primary-Amines <=> Adenosine 3-5-bisphosphate + 2 H+ + Sulfamates (rxn41179, EC 2.8.2.3)